Pathway figure: Reaction sequences leading to attenuated arrhythmias
Paper: KATP channel agonists preserve connexin43 protein in infarcted rats by a protein kinase C-dependent pathway. Tsung-Ming Lee, et al. J Cell Mol Med. 2012 Apr;16(4):776-788. PMC3822848, Fig 8
Automatic matches of the figure's words to Homo sapiens gene names (unchecked): PRKD3, PRKCA, PRKCH, PRKCE, PRKCD, PRKCI, PRKCB, PRKCZ, RASA1, GJA1, PRKCQ, PRKCG

Caption: Reaction sequences leading to attenuated arrhythmias. The diagram summarizes the immunofluorescent, molecular and pharmacological evidence presented in this report. V1–2: myristoylated PKC V1–2 peptide; KCO: potassium channel opener; PMA: phorbol 12-myristate 13-acetate. Inhibition of these signalling pathways by their respective inhibitors is indicated by the vertical lines.
